Ubiquinone biosynthesis in Coccidioides posadasii (strain C735) (Valley fever fungus)

Class: Cofactor biosynthesis

Member: Ubiquinone biosynthesis protein COQ4, mitochondrial, gene COQ4, UniProt C5PIQ6, EC 4.1.1.130
  a 4-hydroxy-3-methoxy-5-(all-trans-polyprenyl)benzoate + H(+) = a 2-methoxy-6-(all-trans-polyprenyl)phenol + CO2 [RHEA:81179]
  Cofactors: Zn(2+)
  Location: Mitochondrion inner membrane; Peripheral membrane protein; Matrix side
  Evidence for the pathway: by sequence model
